Relations of Homo sapiens TMEM254-AS1 in Comparative Toxicogenomics Database, through Pathway Commons

TMEM254-AS1 is affected by O-methyleugenol [PMID 32234424]; benzo[a]pyrene [PMID 32234424]; butanal [PMID 26079696]; cisplatin [PMID 27392435]; pentanal [PMID 26079696].